Olfr220 (MGI:MGI:3030054)
GO-CAM causal activity model. Organism: Mus musculus.

Annotated activities:
- Or6y1 acts causally upstream of or within sensory perception of smell [PMID 14611657]
- Or6y1 acts causally upstream of or within G protein-coupled receptor signaling pathway [PMID 14611657]
- Or6y1 has olfactory receptor activity [PMID 14611657]
Other statements:
- Or6y1 (located in membrane) [PMID 14611657]